Organism: Salmonella paratyphi A (strain ATCC 9150 / SARB42)

Sub-pathway: isopentenyl diphosphate from 1-deoxy-D-xylulose 5-phosphate
Step 1 of 6: 1-deoxy-D-xylulose 5-phosphate reductoisomerase, gene dxr (SPA0227), UniProt Q5PD59, EC 1.1.1.267
  1-deoxy-D-xylulose 5-phosphate + NADPH + H(+) => 2-C-methyl-D-erythritol 4-phosphate + NADP(+) [RHEA:13717]
  Cofactors: Mg(2+), Mn(2+)
  Evidence for the pathway: by sequence model
Step 2 of 6: 2-C-methyl-D-erythritol 4-phosphate cytidylyltransferase, gene ispD (SPA2786), UniProt Q5PEG1, EC 2.7.7.60
  2-C-methyl-D-erythritol 4-phosphate + CTP + H(+) = 4-CDP-2-C-methyl-D-erythritol + diphosphate [RHEA:13429]
  Function: Catalyzes the formation of 4-diphosphocytidyl-2-C-methyl-D-erythritol from CTP and 2-C-methyl-D-erythritol 4-phosphate (MEP).
  Evidence for the pathway: by sequence model
Step 3 of 6: 4-diphosphocytidyl-2-C-methyl-D-erythritol kinase, gene ispE (SPA1094), UniProt Q5PCR2, EC 2.7.1.148
  4-CDP-2-C-methyl-D-erythritol + ATP = 4-CDP-2-C-methyl-D-erythritol 2-phosphate + ADP + H(+) [RHEA:18437]
  Evidence for the pathway: by sequence model
Step 4 of 6: 2-C-methyl-D-erythritol 2,4-cyclodiphosphate synthase, gene ispF (SPA2785), UniProt Q5PEG2, EC 4.6.1.12
  4-CDP-2-C-methyl-D-erythritol 2-phosphate = 2-C-methyl-D-erythritol 2,4-cyclic diphosphate + CMP [RHEA:23864]
  Cofactors: a divalent metal cation
  Function: Involved in the biosynthesis of isopentenyl diphosphate (IPP) and dimethylallyl diphosphate (DMAPP), two major building blocks of isoprenoid compounds. Catalyzes the conversion of 4-diphosphocytidyl-2-C-methyl-D-erythritol 2-phosphate (CDP-ME2P) to 2-C-methyl-D-erythritol 2,4-cyclodiphosphate (ME-CPP) with a corresponding release of cytidine 5-monophosphate (CMP).
  Evidence for the pathway: by sequence model
Step 5 of 6: 4-hydroxy-3-methylbut-2-en-1-yl diphosphate synthase (flavodoxin), gene ispG (SPA0344), UniProt Q5PNI2, EC 1.17.7.3
  (2E)-4-hydroxy-3-methylbut-2-enyl diphosphate + oxidized [flavodoxin] + H2O + 2 H(+) = 2-C-methyl-D-erythritol 2,4-cyclic diphosphate + reduced [flavodoxin] [RHEA:43604]
  Cofactors: [4Fe-4S] cluster
  Function: Converts 2C-methyl-D-erythritol 2,4-cyclodiphosphate (ME-2,4cPP) into 1-hydroxy-2-methyl-2-(E)-butenyl 4-diphosphate.
  Evidence for the pathway: by sequence model
Step 6 of 6: 4-hydroxy-3-methylbut-2-enyl diphosphate reductase, gene ispH (SPA0050), UniProt Q5PKI4, EC 1.17.7.4
  isopentenyl diphosphate + 2 oxidized [2Fe-2S]-[ferredoxin] + H2O = (2E)-4-hydroxy-3-methylbut-2-enyl diphosphate + 2 reduced [2Fe-2S]-[ferredoxin] + 2 H(+) [RHEA:24488]
  dimethylallyl diphosphate + 2 oxidized [2Fe-2S]-[ferredoxin] + H2O = (2E)-4-hydroxy-3-methylbut-2-enyl diphosphate + 2 reduced [2Fe-2S]-[ferredoxin] + 2 H(+) [RHEA:24825]
  Cofactors: [4Fe-4S] cluster
  Function: Catalyzes the conversion of 1-hydroxy-2-methyl-2-(E)-butenyl 4-diphosphate (HMBPP) into a mixture of isopentenyl diphosphate (IPP) and dimethylallyl diphosphate (DMAPP). Acts in the terminal step of the DOXP/MEP pathway for isoprenoid precursor biosynthesis.
  Evidence for the pathway: by sequence model

Pathway: isopentenyl diphosphate biosynthesis via DXP pathway (isoprenoid biosynthesis) in Salmonella paratyphi A (strain ATCC 9150 / SARB42).
